Candidate Homo sapiens genes, from OCR of the figure and alias matching: TGFB2, SMAD3, SMAD2

Caption: Working model of TGFβ and NFκB pathway interactions that regulate GCT viability. Our current working model of GCT cell survival regulatory mechanisms proposes that in normal ovary, TGFβs, and NFκB act via SMAD2/3-dependent and ERK1/2 signaling pathways to coordinately regulate granulosa cell development, maturation, proliferation, and survival over the course of folliculogenesis. During tumor progression in GCT, progressive loss of betaglycan expression results in increasing insensitivity to TGFβ-mediated cell death and reduced control of NFκB activity. Late-stage metastatic GCT exhibit constitutively active NFκB activity, in part via increased SMAD3 and ERK1/2 signaling, which are now largely dependent on continuous NFκB activation. These codependent positive regulatory factors converge to drive GCT progression and growth.
Paper: Betaglycan Alters NFκB-TGFβ2 Cross Talk to Reduce Survival of Human Granulosa Tumor Cells. Maree Bilandzic, et al. Mol Endocrinol.  March 1, 2013;27(3):466-479. PMC5416929, F8
Pathway figure: Working model of TGFB and NFKB pathway interactions that regulate GCT viability
